Organism: Homo sapiens
Source: CollecTRI2
Regulator class: candidate transcription cofactor
Content: signed links from curated resources and from text mining of abstracts (ExTRI2); counts in brackets are statements of an increase or a decrease

Activated targets (103):
- MYC (MYC proto-oncogene, bHLH transcription factor): ExTRI2 (3 up, 0 down); PMID 22100495, 26170031, 18515095
- MAPK8 (mitogen-activated protein kinase 8): ExTRI2 (8 up, 1 down); PMID 33495806, 36077661, 9234703, 10945974, 12753919, 10791986, 22252525, 8910292
- CSF2 (colony stimulating factor 2): ExTRI2 (3 up, 0 down); PMID 37564209
- CXCL8 (C-X-C motif chemokine ligand 8): ExTRI2 (2 up, 0 down); PMID 28748534, 19672789
- CCN2 (cellular communication network factor 2): ExTRI2; PMID 23781022
- ASCL2 (achaete-scute family bHLH transcription factor 2): ExTRI2; PMID 37326327
- CREB1 (cAMP responsive element binding protein 1): ExTRI2 (2 up, 0 down); PMID 31499064, 30282071
- TACC3 (transforming acidic coiled-coil containing protein 3): ExTRI2; PMID 36674642
- PFKM (phosphofructokinase, muscle): ExTRI2; PMID 15749698
- MAPK1 (mitogen-activated protein kinase 1): ExTRI2 (7 up, 2 down); PMID 25074784, 34412070, 8668187, 15601627, 20711231, 25379771, 25569743, 23653349 and 1 more
- CCR7 (C-C motif chemokine receptor 7): ExTRI2; PMID 30891040
- F3 (coagulation factor III, tissue factor): ExTRI2; PMID 23038262, 15968404
- ATR (ATR checkpoint kinase): ExTRI2; PMID 28692051, 30076705
- MIR130B (microRNA 130b): ExTRI2; PMID 28748534
- TNNC1 (troponin C1, slow skeletal and cardiac type): ExTRI2; PMID 21971074
- PLK1 (polo like kinase 1): ExTRI2; PMID 18427546
- VCAM1 (vascular cell adhesion molecule 1): ExTRI2; PMID 22824149
- TNFSF10 (TNF superfamily member 10): ExTRI2; PMID 33900313
- CTNNB1 (catenin beta 1): ExTRI2 (15 up, 2 down); PMID 27713506, 22369945, 26304465, 23153508, 22100495, 23811286, 23306081, 21822311 and 4 more
- JUN (Jun proto-oncogene, AP-1 transcription factor subunit): ExTRI2; PMID 33495806
- CFL1 (cofilin 1): ExTRI2; PMID 36573046, 16449192, 26966010, 17981134, 26857814
- RUFY3 (RUN and FYVE domain containing 3): ExTRI2 (2 up, 0 down); PMID 25766321
- MAPK14 (mitogen-activated protein kinase 14): ExTRI2 (6 up, 0 down); PMID 16331248, 36573046, 7592586, 37759961, 19876919, 20131316
- PRDM14 (PR/SET domain 14): ExTRI2; PMID 29024936
- AURKA (aurora kinase A): ExTRI2; PMID 36674642
- CASP1 (caspase 1): ExTRI2 (2 up, 0 down); PMID 15561713
- MAP2K7 (mitogen-activated protein kinase kinase 7): ExTRI2; PMID 23653349
- VEGFA (vascular endothelial growth factor A): ExTRI2 (8 up, 1 down); PMID 10967114, 19876919, 20413688, 12483534, 28407626, 24963032, 35625715
- MMP14 (matrix metallopeptidase 14): ExTRI2; PMID 22416254, 20413688
- SLC2A4 (solute carrier family 2 member 4): ExTRI2; PMID 25199455
- LIMK2 (LIM domain kinase 2): ExTRI2; PMID 11340065
- ATXN1 (ataxin 1): ExTRI2; PMID 29860311
- YAP1 (Yes1 associated transcriptional regulator): ExTRI2; PMID 28535002, 28972170
- BCL2 (BCL2 apoptosis regulator): ExTRI2 (2 up, 0 down); PMID 27121078, 36573046
- ESR1 (estrogen receptor 1): ExTRI2 (9 up, 0 down); PMID 16452229, 26218748, 20179234, 12374744, 16278681, 26944939
- MTOR (mechanistic target of rapamycin kinase): ExTRI2; PMID 28186966
- ZNF367 (zinc finger protein 367): ExTRI2; PMID 30141410
- RAC1 (Rac family small GTPase 1): ExTRI2 (4 up, 0 down); PMID 32634437, 17289663, 28410221, 21822311, 24470032, 16492808, 25014207, 26555075
- PTGS2 (prostaglandin-endoperoxide synthase 2): ExTRI2 (5 up, 0 down); PMID 27645771, 27296803, 20131316
- ATF2 (activating transcription factor 2): ExTRI2; PMID 37759961
- KCNN2 (potassium calcium-activated channel subfamily N member 2): ExTRI2; PMID 34774547
- SERPINE1 (serpin family E member 1): ExTRI2; PMID 20001745
- AKT1 (AKT serine/threonine kinase 1): ExTRI2 (10 up, 1 down); PMID 30141410, 33060198, 26304465, 25074784, 21686266, 10652353, 20595063, 20711231 and 5 more
- MMP2 (matrix metallopeptidase 2): ExTRI2 (9 up, 1 down); PMID 28534988, 30971268, 30442385, 26863260, 36573046, 23744893, 31781560
- RAF1 (Raf-1 proto-oncogene, serine/threonine kinase): ExTRI2 (4 up, 0 down); PMID 22981863, 23246867, 12843393
- TBK1 (TANK binding kinase 1): ExTRI2; PMID 15178328
- ITGB3BP (integrin subunit beta 3 binding protein): ExTRI2 (2 up, 0 down); PMID 18521086
- SPTBN1 (spectrin beta, non-erythrocytic 1): ExTRI2; PMID 34049799
- ZHX2 (zinc fingers and homeoboxes 2): ExTRI2; PMID 18668521
- TNF (tumor necrosis factor): ExTRI2 (3 up, 0 down); PMID 22198506, 10779525, 26863260
- HNF4A (hepatocyte nuclear factor 4 alpha): ExTRI2 (2 up, 0 down); PMID 9351825, 22369945
- FOS (Fos proto-oncogene, AP-1 transcription factor subunit): ExTRI2 (2 up, 0 down); PMID 11397816
- IL6 (interleukin 6): ExTRI2 (4 up, 0 down); PMID 31658701, 26104863
- FGF23 (fibroblast growth factor 23): ExTRI2 (3 up, 0 down); PMID 30504710, 26878191
- MAP2K1 (mitogen-activated protein kinase kinase 1): ExTRI2 (2 up, 0 down); PMID 22981863, 9351825
- CDH2 (cadherin 2): ExTRI2; PMID 25746720
- BECN1 (beclin 1): ExTRI2; PMID 28186966
- PPARGC1A (PPARG coactivator 1 alpha): ExTRI2 (3 up, 0 down); PMID 37759961
- PGR (progesterone receptor): ExTRI2; PMID 26218748
- IL1B (interleukin 1 beta): ExTRI2; PMID 26863260
- DUSP1 (dual specificity phosphatase 1): ExTRI2 (2 up, 0 down); PMID 22198506
- PLA2G4A (phospholipase A2 group IVA): ExTRI2; PMID 12576304
- CSN2 (casein beta): ExTRI2 (2 up, 0 down); PMID 12732616
- PTPA (protein phosphatase 2 phosphatase activator): ExTRI2 (2 up, 0 down); PMID 32634437, 17609315, 19351515, 21727092
- MMP9 (matrix metallopeptidase 9): ExTRI2 (12 up, 1 down); PMID 30971268, 19298660, 24954107, 26863260, 36573046, 28707808, 23744893, 23258534
- MLXIPL (MLX interacting protein like): ExTRI2 (3 up, 0 down); PMID 28992163
- CDK4 (cyclin dependent kinase 4): ExTRI2; PMID 36573046
- VIM (vimentin): ExTRI2 (3 up, 0 down); PMID 20213325, 17498690, 15766329, 32389644, 20427712
- MICAL1 (microtubule associated monooxygenase, calponin and LIM domain containing 1): ExTRI2; PMID 36198272
- TCF4 (transcription factor 4): ExTRI2; PMID 22100495
- ILK (integrin linked kinase): ExTRI2; PMID 17420447, 26547035
- PGM1 (phosphoglucomutase 1): ExTRI2; PMID 15378030, 18091362
- IRF3 (interferon regulatory factor 3): ExTRI2; PMID 15178328
- ACTA1 (actin alpha 1, skeletal muscle): ExTRI2; PMID 33495806
- GCG (glucagon): ExTRI2 (5 up, 0 down); PMID 23183186, 19819966, 24368667
- ERCC1 (ERCC excision repair 1, endonuclease non-catalytic subunit): ExTRI2; PMID 28535002
- SNAI1 (snail family transcriptional repressor 1): ExTRI2 (8 up, 3 down); PMID 31071459, 21535025, 25019394, 23153508, 19604315, 25746720, 15833848
- BDNF (brain derived neurotrophic factor): ExTRI2; PMID 31499064
- CD274 (CD274 molecule): ExTRI2 (3 up, 0 down); PMID 31857154
- HCN4 (hyperpolarization activated cyclic nucleotide gated potassium channel 4): ExTRI2; PMID 37086972
- EIF4E (eukaryotic translation initiation factor 4E): ExTRI2; PMID 17389360
- RUNX2 (RUNX family transcription factor 2): ExTRI2; PMID 15304489
- CCND1 (cyclin D1): ExTRI2 (23 up, 1 down); PMID 28748534, 14530270, 21719533, 22252525, 19581924, 14583477, 16082189, 35968594 and 8 more
- MMP3 (matrix metallopeptidase 3): ExTRI2; PMID 25472536
- FASLG (Fas ligand): ExTRI2 (2 up, 0 down); PMID 33900313, 12560069
- PDK1 (pyruvate dehydrogenase kinase 1): ExTRI2; PMID 30141410, 31919718
- FN1 (fibronectin 1): ExTRI2 (2 up, 0 down); PMID 24561527, 34995785, 22824149
- FOXO1 (forkhead box O1): ExTRI2 (2 up, 0 down); PMID 36077661
- MMP1 (matrix metallopeptidase 1): ExTRI2 (3 up, 0 down); PMID 28748534, 31731779, 25472536
- KDR (kinase insert domain receptor): ExTRI2; PMID 30141410
- TYR (tyrosinase): ExTRI2; PMID 27746419
- CCNA2 (cyclin A2): ExTRI2; PMID 30141410
- CTTN (cortactin): ExTRI2; PMID 20444238
- MDK (midkine): ExTRI2; PMID 19581924
- HIF1A (hypoxia inducible factor 1 subunit alpha): ExTRI2 (7 up, 2 down); PMID 23811286, 25409929, 20001745, 32197838
- DNAH8 (dynein axonemal heavy chain 8): ExTRI2; PMID 32322465
- NFKB1 (nuclear factor kappa B subunit 1): ExTRI2; PMID 18283314
- MYOG (myogenin): ExTRI2; PMID 29781585
- LIMK1 (LIM domain kinase 1): ExTRI2 (3 up, 0 down); PMID 11018042, 26966010, 11340065, 24141051, 11171090
- IGF1 (insulin like growth factor 1): ExTRI2; PMID 35625715
- ATP2A2 (ATPase sarcoplasmic/endoplasmic reticulum Ca2+ transporting 2): ExTRI2; PMID 25217043
- MDM2 (MDM2 proto-oncogene): ExTRI2; PMID 36573046
- ESM1 (endothelial cell specific molecule 1): ExTRI2 (2 up, 0 down); PMID 36077661, 37165911

Repressed targets (46):
- ABCA1 (ATP binding cassette subfamily A member 1): ExTRI2; PMID 29073233
- ANKRD52 (ankyrin repeat domain 52): ExTRI2; PMID 33096142
- BAX (BCL2 associated X, apoptosis regulator): ExTRI2; PMID 36573046
- BBC3 (BCL2 binding component 3): ExTRI2 (0 up, 5 down); PMID 29307600, 28423593, 22130069
- BIRC5 (baculoviral IAP repeat containing 5): ExTRI2 (3 up, 1 down); PMID 23514967
- CASP3 (caspase 3): ExTRI2 (0 up, 2 down); PMID 35968594, 36573046
- CDC42 (cell division cycle 42): ExTRI2 (1 up, 1 down); PMID 29556338, 10514434, 15544329
- CDH1 (cadherin 1): ExTRI2 (0 up, 2 down); PMID 20213325, 15833848, 27178741
- CDH5 (cadherin 5): ExTRI2 (1 up, 1 down); PMID 30955248
- CDKN1A (cyclin dependent kinase inhibitor 1A): ExTRI2 (0 up, 5 down); PMID 29307600, 36573046, 15846074
- CDKN2A (cyclin dependent kinase inhibitor 2A): ExTRI2; PMID 20413688
- CTNND1 (catenin delta 1): ExTRI2 (0 up, 2 down); PMID 22848689
- CYBB (cytochrome b-245 beta chain): ExTRI2; PMID 24380729, 18160398
- CYP19A1 (cytochrome P450 family 19 subfamily A member 1): ExTRI2; PMID 15833848
- EPHB1 (EPH receptor B1): ExTRI2 (1 up, 1 down); PMID 9234703, 10880347
- ERBB2 (erb-b2 receptor tyrosine kinase 2): ExTRI2; PMID 23361053, 30955235
- EREG (epiregulin): ExTRI2; PMID 16452229
- FBXO32 (F-box protein 32): ExTRI2 (0 up, 2 down); PMID 26483344, 29781585
- GAST (gastrin): ExTRI2 (0 up, 2 down); PMID 23306081, 24963032
- GJA1 (gap junction protein alpha 1): ExTRI2; PMID 21727092
- GJA3 (gap junction protein alpha 3): ExTRI2; PMID 36794533
- GSN (gelsolin): ExTRI2; PMID 15846074
- MYLK (myosin light chain kinase): ExTRI2 (1 up, 1 down); PMID 12733988, 10092231, 12356872
- MYLK3 (myosin light chain kinase 3): ExTRI2; PMID 12704153
- NET1 (neuroepithelial cell transforming 1): ExTRI2 (0 up, 2 down); PMID 15684429
- NF2 (NF2, moesin-ezrin-radixin like (MERLIN) tumor suppressor): ExTRI2 (0 up, 2 down); PMID 22105362, 25088426
- NOTCH1 (notch receptor 1): ExTRI2; PMID 33189893
- OCLN (occludin): ExTRI2; PMID 15833848
- PAK2 (p21 (RAC1) activated kinase 2): ExTRI2 (1 up, 1 down); PMID 25379771, 27167326
- PPARG (peroxisome proliferator activated receptor gamma): ExTRI2 (0 up, 5 down); PMID 34603600, 26036343, 37185322
- PPP1R12A (protein phosphatase 1 regulatory subunit 12A): ExTRI2; PMID 23161543
- PPP2CA (protein phosphatase 2 catalytic subunit alpha): ExTRI2; PMID 21971074
- PTEN (phosphatase and tensin homolog): ExTRI2; PMID 22252525
- RASGRF1 (Ras protein specific guanine nucleotide releasing factor 1): ExTRI2; PMID 15684429
- RYR2 (ryanodine receptor 2): ExTRI2; PMID 37122217
- SCARB1 (scavenger receptor class B member 1): ExTRI2 (0 up, 5 down); PMID 11585816
- SELL (selectin L): ExTRI2 (1 up, 1 down); PMID 30891040
- SLC8A2 (solute carrier family 8 member A2): ExTRI2; PMID 37122217
- SLC8A3 (solute carrier family 8 member A3): ExTRI2; PMID 37122217
- SPEN (spen family transcriptional repressor): ExTRI2 (0 up, 2 down); PMID 15824732
- STMN1 (stathmin 1): ExTRI2 (0 up, 2 down); PMID 11058583, 37476197, 12176334
- TFPI (tissue factor pathway inhibitor): ExTRI2; PMID 23038262
- TGFB1 (transforming growth factor beta 1): ExTRI2; PMID 23258534
- TLX2 (T cell leukemia homeobox 2): ExTRI2; PMID 24380729
- TP53 (tumor protein p53): ExTRI2 (0 up, 2 down); PMID 36573046, 28423593
- TRIM63 (tripartite motif containing 63): ExTRI2 (0 up, 2 down); PMID 29781585

Targets with no sign in the literature, given a positive sign by the database's default rules (34):
- NFATC2 (nuclear factor of activated T cells 2): ExTRI2; PMID 15749698
- MIR132 (microRNA 132): ExTRI2; PMID 28918037
- PTK2 (protein tyrosine kinase 2): ExTRI2; PMID 15066181
- ARHGEF2 (Rho/Rac guanine nucleotide exchange factor 2): ExTRI2; PMID 14970201, 24352660
- KIF2C (kinesin family member 2C): ExTRI2; PMID 23055517
- NKX3-2 (NK3 homeobox 2): ExTRI2; PMID 26363466
- GFAP (glial fibrillary acidic protein): ExTRI2; PMID 17498690
- SLTM (SAFB like transcription modulator): ExTRI2; PMID 29099290
- ITPR3 (inositol 1,4,5-trisphosphate receptor type 3): ExTRI2; PMID 23038262
- ARPC1B (actin related protein 2/3 complex subunit 1B): ExTRI2; PMID 28972183, 35222279, 26160174, 14749719
- PAK3 (p21 (RAC1) activated kinase 3): ExTRI2; PMID 22815483
- RUNX3 (RUNX family transcription factor 3): ExTRI2; PMID 26898755, 28628382
- ARHGEF7 (Rho guanine nucleotide exchange factor 7): ExTRI2; PMID 27012601
- SMAD3 (SMAD family member 3): ExTRI2; PMID 26483344
- MET (MET proto-oncogene, receptor tyrosine kinase): ExTRI2; PMID 29099290
- GDI2 (GDP dissociation inhibitor 2): ExTRI2; PMID 33914026
- IL2RB (interleukin 2 receptor subunit beta): ExTRI2; PMID 18344974, 20444238
- VAV2 (vav guanine nucleotide exchange factor 2): ExTRI2; PMID 30955235
- CTBP1 (C-terminal binding protein 1): ExTRI2; PMID 18323776, 12872159
- GIT1 (GIT ArfGAP 1): ExTRI2; PMID 27012601
- CCNB1 (cyclin B1): ExTRI2; PMID 19610058
- CRK (CRK proto-oncogene, adaptor protein): ExTRI2; PMID 25956913
- ELF3 (E74 like ETS transcription factor 3): ExTRI2; PMID 17491012
- FLNA (filamin A): ExTRI2; PMID 23340249
- CALD1 (caldesmon 1): ExTRI2; PMID 37057180
- AGFG1 (ArfGAP with FG repeats 1): ExTRI2; PMID 33914026
- ALPI (alkaline phosphatase, intestinal): ExTRI2; PMID 18668521
- RAB11A (RAB11A, member RAS oncogene family): ExTRI2; PMID 33914026
- AXL (AXL receptor tyrosine kinase): ExTRI2; PMID 25327287
- ARHGAP15 (Rho GTPase activating protein 15): ExTRI2; PMID 23760270
- MAP3K11 (mitogen-activated protein kinase kinase kinase 11): ExTRI2; PMID 30664689
- MMP13 (matrix metallopeptidase 13): ExTRI2; PMID 22416254
- MORC2 (MORC family CW-type zinc finger 2): ExTRI2; PMID 23260667
- CD44 (CD44 molecule (IN blood group)): ExTRI2; PMID 17389360, 27260988

Regulator: PAK1 (p21 (RAC1) activated kinase 1)
